An enzyme

This enzyme is Deleted entry.
EC 1.6.2.3
Class: Oxidoreductases > Acting on NADH or NADPH > With a heme protein as acceptor

[Comment]
  Deleted entry: cytochrome reductase (NADPH)

[History]
  EC 1.6.2.3 created 1972, deleted 1965
